MNXR108736: oxalyl-CoA:L-2,3-diaminopropanoate N3-oxalyltransferase

Reaction: N(3)-oxalyl-L-2,3-diaminopropanoate (MNXM4681) + CoA (MNXM727276) = oxalyl-CoA (MNXM618) + (S)-2,3-diaminopropanoate (MNXM741396)
Mass and charge balanced.
Compounds:
- N(3)-oxalyl-L-2,3-diaminopropanoate (MNXM4681; chebi:57758), C5H7N2O5, charge -1, SMILES [NH3+][C@@H](CNC(=O)C(=O)[O-])C(=O)[O-]
- CoA (MNXM727276; chebi:57287), C21H32N7O16P3S, charge -4, SMILES CC(C)(COP(=O)([O-])OP(=O)([O-])OC[C@H]1O[C@@H](N2C=NC3=C2N=CN=C3N)[C@H](O)[C@@H]1OP(=O)([O-])[O-])[C@@H](O)C(=O)NCCC(=O)NCCS
- oxalyl-CoA (MNXM618; chebi:57388), C23H31N7O19P3S, charge -5, SMILES CC(C)(COP(=O)([O-])OP(=O)([O-])OC[C@H]1O[C@@H](N2C=NC3=C2N=CN=C3N)[C@H](O)[C@@H]1OP(=O)([O-])[O-])[C@@H](O)C(=O)NCCC(=O)NCCSC(=O)C(=O)[O-]
- (S)-2,3-diaminopropanoate (MNXM741396; chebi:57721), C3H8N2O2, charge 0, SMILES N[C@@H](C[NH3+])C(=O)[O-]
EC numbers: 2.3.1.58 (2,3-diaminopropionate N-oxalyltransferase)

The same reaction in each source database:
- KEGG R04211 (oxalyl-CoA:L-2,3-diaminopropanoate N3-oxalyltransferase): Oxalyl-CoA + L-2,3-Diaminopropanoate <=> CoA + 3-(Carboxycarbonylamino)-L-alanine
- MetaCyc 2.3.1.58-RXN: L-2,3-diaminopropanoate + oxalyl-CoA => N-3-oxalyl-L-2,3-diaminopropanoate + coenzyme A + H+
- Rhea 13465: (S)-2,3-diaminopropanoate + oxalyl-CoA = N(3)-oxalyl-L-2,3-diaminopropanoate + CoA
- ModelSEED rxn02940 (Oxalyl-CoA:L-2,3-diaminopropanoate N3-oxalyltransferase; 2,3-diaminopropionate N-oxalyltransferase; ODAP synthase; R04211; oxalyl-CoA:L-2,3-diaminopropanoate 3-N-oxalyltransferase; oxalyl-CoA:L-2,3-diaminopropanoate N3-oxalyltransferase; oxalyl-CoA:L-alpha,beta-diaminopropionic acid oxalyltransferase; oxalyldiaminopropionate synthase; oxalyldiaminopropionic synthase): Oxalyl-CoA + L-2,3-Diaminopropionate = CoA + N3-Oxalyl-L-2,3-diaminopropanoate
